Sag (MGI:MGI:98227)
GO-CAM causal activity model. Organism: Mus musculus.

Annotated activities:
- Sag has opsin binding [direct assay: PMID 12486395]
- Sag has phosphoprotein binding [direct assay: PMID 12486395]
- Sag has spectrin binding [sequence orthology: PMID 23704327]
Other statements:
- Sag (located in photoreceptor inner segment (part of retina)) [direct assay: PMID 22869374]
- Sag (located in photoreceptor outer segment (part of retina)) [direct assay: PMID 22869374]